CAMK2A (calcium/calmodulin-dependent protein kinase II alpha)
Signalling relations curated in SPIKE. Organism: Homo sapiens.

Member of: CAMK2 (complex); CAMK2s (family)
Upstream: GNRH1 activates (+) CAMK2A [Haisenleder 2003, PMID 12810529]
Downstream: CAMK2A inhibits (-) SMAD2 by phosphorylation [Wicks 2000, PMID 11027280]
Downstream: CAMK2A activates (+) EGFR by phosphorylation [Zheng 1993, PMID 8226933]
Interacts with: CHMP5 (Y2H) [PMID 17145710, 17353931]; MYO7A (IP) [PMID 11171103]; SNAP91 (IP) [PMID 17353931]; CALM1 (Y2H) [PMID 17145710]; DLG3 (Y2H) [PMID 17145710, 17353931]; ACTN1 (IP) [PMID 12223541, 16713569]; RCHY1 [PMID 17568776]; GRIA4 [PMID 10366608]; CAMK2D (IP) [PMID 17353931]; CAMK2B (Y2H) [PMID 17145710, 17353931]; CALM3 (IP) [PMID 17353931]